Functional roles, each with the reactions it catalyses.

Succinyl-CoA:3-ketoacid-coenzyme A transferase subunit A (EC 2.8.3.5)
  Succinyl-CoA + Acetoacetate <=> Succinate + Acetoacetyl-CoA (rxn00290)
Ubiquinol-cytochrome-c reductase complex core protein 2, mitochondrial precursor (EC 1.10.2.2)
  0.5 O2 [inside] + 2.5 H+ [inside] + Ubiquinol-8 [inside] => H2O [inside] + 2.5 H+ [outside] + Ubiquinone-8 [inside] (rxn10113)
  0.5 O2 [inside] + 2 H+ [inside] + Menaquinol 8 [inside] => H2O [inside] + 2 H+ [outside] + Menaquinone 8 [inside] (rxn10806)

These steps belong to the SEED subsystem eukaryotic rRNA modification and related functions.
Class: RNA Metabolism > RNA processing and modification